Il22: innate immunity interactions
Curated in InnateDB. Organism: Mus musculus.

Il22ra2 interacts with Il22 (physical association). fluorescence-activated cell sorting, T cell, lymphoma cell, PMID 19285080
Stat3 interacts with Il22 (physical association; Il22 dna). chromatin immunoprecipitation assay, common lymphoid progenitor, colon, PMID 24412612